Magnesium sulfate, anhydous sodium sulfate and potassium sulfate
KEGG drug D11985
Also called: Sulprep (TN)

Properties
* Component: Magnesium sulfate, (Anhydous sodium sulfate | Sodium sulfate), Potassium sulfate

Efficacy
* Laxative

Classification
* USP drug classification > Gastrointestinal Agents > Gastrointestinal Agents, Other > Magnesium Sulfate/ Potassium Sulfate/ Sodium Sulfate
* Therapeutic category of drugs in Japan > 7  Agents not mainly for therapeutic purpose > 79  Other agents not mainly for therapeutic purpose > 799  Miscellaneous > 7990  Miscellaneous

Comment
* Cleansing of the colon as a preparation for colonoscopy
* Therapeutic category: 7990
* Product: D11985<JP/US>

Cross-references
* PubChem: 497620398
